reduced dimerization, ARNT/HIF1-alpha
Key event 945, AOP-Wiki

Level of organisation: Molecular
Component: process protein dimerization activity (GO:0046983), object hypoxia-inducible factor 1-alpha (PR:000008555), action decreased
Component: process protein dimerization activity (GO:0046983), object aryl hydrocarbon receptor nuclear translocator (PR:000004303), action decreased
Upstream events: dimerization, AHR/ARNT
Downstream events: reduced production, VEGF
Taxa (evidence): chicken (high), mouse (high), rat (high), zebrafish (high), Zoarces viviparus (high), Carassius carassius (high), human (high)
Life stages: Embryo (high), Development (high)
Sex: Unspecific (high)

Part of:
- Aryl hydrocarbon receptor activation leading to early life stage mortality, via reduced VEGF (AOP 150, as key event)
- AhR activation leading to preeclampsia (AOP 151, as key event)

How it works:
The aryl hydrocarbon receptor nuclear translocator (ARNT; a.k.a HIF-1ß) serves as a dimerization partner for hypoxia inducible factor 1 alpha (HIF-1α), and this complex is involved in mediating physiological responses to hypoxia. HIF-1α abundance is negatively regulated by a subfamily of dioxygenases referred to as prolyl hydroxylase domain-containing proteins, which use oxygen as a substrate to hydroxylate HIF-1α subunits and hence tag them for rapid degradation. Under conditions of hypoxia, HIF-1α subunits accumulate due to reduced hydroxylation efficiency and form heterodimers (HIF-1) with ARNT. Dimerization between ARNT and HIF-1α forms a transcription factor complex (HIF-1) that binds to hypoxia response enhancer sequences on DNA to activate the expression of genes involved in angiogenesis, glucose metabolism, cell survival, and erythropoietin synthesis, among others[8-11].

How it is measured or detected:
Methods that have been previously reviewed and approved by a recognized authority should be included in the Overview section above. All other methods, including those well established in the published literature, should be described here. Consider the following criteria when describing each method: 1. Is the assay fit for purpose? 2. Is the assay directly or indirectly (i.e. a surrogate) related to a key event relevant to the final adverse effect in question? 3. Is the assay repeatable? 4. Is the assay reproducible?
The active HIF1- α complexed with ARNT can be measured using protein-DNA interaction assays. Two methods are described in detail by Perez-Romero and Imperiale (Perez-Romero and Imperiale 2007). Chromatin immunoprecipitation measures the interaction of proteins with specific genomic regions in vivo. It involves the treatment of cells with formaldehyde to crosslink neighboring protein-protein and protein-DNA molecules. Nuclear fractions are isolated, the genomic DNA is sheared, and nuclear lysates are used in immunoprecipitations with an antibody against the protein of interest. After reversal of the crosslinking, the associated DNA fragments are sequenced. Enrichment of specific DNA sequences represents regions on the genome that the protein of interest is associated with in vivo. Electrophoretic mobility shift assay (EMSA) provides a rapid method to study DNA-binding protein interactions in vitro. This relies on the fact that complexes of protein and DNA migrate through a non-denaturing polyacrylamide gel more slowly than free DNA fragments.

Taxonomic applicability:
ARNT/HIF1-alpha dimerization and downstream gene regulation has been studies in chickens[8], mice[12], rats[13], fish[14-16] and in human cell lines[17].

References:
1. Forsythe, J. A., Jiang, B. H., Iyer, N. V., Agani, F., Leung, S. W., Koos, R. D., and Semenza, G. L. (1996). Activation of vascular endothelial growth factor gene transcription by hypoxia-inducible factor 1. Mol. Cell Biol. 16(9), 4604-4613.
2. Goldberg, M. A., and Schneider, T. J. (1994). Similarities between the oxygen-sensing mechanisms regulating the expression of vascular endothelial growth factor and erythropoietin. J. Biol. Chem. 269(6), 4355-4359.
3. Heid, S. E., Walker, M. K., and Swanson, H. I. (2001). Correlation of cardiotoxicity mediated by halogenated aromatic hydrocarbons to aryl hydrocarbon receptor activation. Toxicol. Sci 61(1), 187-196.
4. Jiang, B. H., Rue, E., Wang, G. L., Roe, R., and Semenza, G. L. (1996). Dimerization, DNA binding, and transactivation properties of hypoxia-inducible factor 1. J. Biol. Chem. 271(30), 17771-17778.
5. Maxwell, P. H., Dachs, G. U., Gleadle, J. M., Nicholls, L. G., Harris, A. L., Stratford, I. J., Hankinson, O., Pugh, C. W., and Ratcliffe, P. J. (1997). Hypoxia-inducible factor-1 modulates gene expression in solid tumors and influences both angiogenesis and tumor growth. Proc. Natl. Acad. Sci U. S. A 94(15), 8104-8109.
6. Shweiki, D., Itin, A., Soffer, D., and Keshet, E. (1992). Vascular endothelial growth factor induced by hypoxia may mediate hypoxia-initiated angiogenesis. Nature 359(6398), 843-845.
7. Walker, M. K., Pollenz, R. S., and Smith, S. M. (1997). Expression of the aryl hydrocarbon receptor (AhR) and AhR nuclear translocator during chick cardiogenesis is consistent with 2,3,7,8-tetrachlorodibenzo-p-dioxin-induced heart defects. Toxicol. Appl. Pharmacol. 143(2), 407-419.
8. Wikenheiser, J., Wolfram, J. A., Gargesha, M., Yang, K., Karunamuni, G., Wilson, D. L., Semenza, G. L., Agani, F., Fisher, S. A., Ward, N., and Watanabe, M. (2009). Altered hypoxia-inducible factor-1 alpha expression levels correlate with coronary vessel anomalies. Dev. Dyn. 238(10), 2688-2700.
9. Livingston DM, Shivdasani R. (2001). Toward mechanism-based cancer care. JAMA 285:588–593.
10. Semenza GL. (2003). Targeting HIF-1 for cancer therapy. Nat Rev Cancer 3: 721–732.
11. Dery M-A C, Michaud MD, Richard DE. (2005). Hypoxia-inducible factor 1: regulation by hypoxic and non-hypoxic activators. Int J Biochem Cell Biol 37: 535–540.
12. Jain S, Maltepe E, Lu MM, Simon C, and Bradfield CA (1998) Expression of ARNT, ARNT2, HIF1 alpha, HIF2 alpha and Ah receptor mRNAs in the developing mouse. Mech Dev 73:117–123.
13. Tipoe, G. L., and Fung, M. L. (2003). Expression of HIF-1alpha, VEGF and VEGF receptors in the carotid body of chronically hypoxic rat. Respir. Physiol Neurobiol. 138(2-3), 143-154.
14. Heise, K., Estevez, M.S., Puntarulo, S., Galleano, M., Nikinmaa, M., Portner, H.O., and Abele, D. (2007) Effects of seasonal and latitudinal cold on oxidative stress parameters and activation of hypoxia inducible factor (HIF-1) in zoarcid fish. Biochem. Syst. Environ. Physiol. 177: 765-77
15. Rissanen, E., Tranberg, H.K., Sollid, J., Nilsson, G.E., and Nikinmaa, M. (2006) Temperature regulates hypoxia-inducible factor-1 (HIF-1) in a poikilothermic vertebrate, crucian carp (Carassius carassius) J. Exp. Biol. 209 (6): 994-1003
16. Greenald, D., Jeyakani, J., Pelster, B., Sealy, I., Mathavan, S., and van Eeden, F.J. (2015) Genome-wide mapping of Hif-1 alpha binding sites in zebrafish. BMC Genomics. 16: 923
17. M.A. Schults; L. Timmermans; R.W. Godschalk; J. Theys; B.G. Wouters; F.J. van Schooten and R.K. Chiu (2010) Diminished Carcinogen Detoxification Is a Novel Mechanism for Hypoxia-inducible Factor 1-mediated Genetic Instability. The Journal of Biological Chemistry 285:14558-14564. doi: 10.1074/jbc.M109.076323.